Pathway figure: Yindan Jiedu granules exhibit anti-inflammatory effect in patients with novel Coronavirus disease (COVID-19) by suppressing the NFKB signaling pathway
Paper: Yindan Jiedu granules exhibit anti-inflammatory effect in patients with novel Coronavirus disease (COVID-19) by suppressing the NF-κB signaling pathway. Ying Feng, et al. Phytomedicine. 2022 Jan;95:153784-153784. PMC8484181, F11

Caption: Figure
